Protein lipoylation via endogenous pathway in Pectobacterium carotovorum subsp. carotovorum (strain PC1)

Class: Protein modification

Sub-pathway: protein N(6)-(lipoyl)lysine from octanoyl-[acyl-carrier-protein]
Step 1 of 2: Octanoyltransferase, gene lipB (PC1_1176), UniProt C6DBV7, EC 2.3.1.181
  octanoyl-[ACP] + L-lysyl-[protein] = N(6)-octanoyl-L-lysyl-[protein] + holo-[ACP] + H(+) [RHEA:17665]
  Location: Cytoplasm
  Evidence for the pathway: by sequence model
Step 2 of 2: Lipoyl synthase, gene lipA (PC1_1175), UniProt C6DBV6, EC 2.8.1.8
  [[Fe-S] cluster scaffold protein carrying a second [4Fe-4S](2+) cluster] + N(6)-octanoyl-L-lysyl-[protein] + 2 oxidized [2Fe-2S]-[ferredoxin] + 2 S-adenosyl-L-methionine + 4 H(+) = [[Fe-S] cluster scaffold protein] + N(6)-[(R)-dihydrolipoyl]-L-lysyl-[protein] + 4 Fe(3+) + 2 hydrogen sulfide + 2 5'-deoxyadenosine + 2 L-methionine + 2 reduced [2Fe-2S]-[ferredoxin] [RHEA:16585]
  Cofactors: [4Fe-4S] cluster
  Location: Cytoplasm
  Evidence for the pathway: by sequence model
